Organism: Homo sapiens
Source: DisGeNet, disease

Members (6):
- IRF3, TBK1, TICAM1, TLR3, TRAF3, UNC93B1

Category: Herpes encephalitis